Ctnnd1 (catenin delta 1)
Mus musculus, PhosphoSitePlus regulatory sites

Protein type: Actin-binding; Adaptor/scaffold; Cell adhesion; G protein regulator, misc.; Motility/polarity/chemotaxis
UniProt: P30999

Modified sites with a known effect (14):
- Y112 phosphorylation: PGQIVETyTEEDPEG | function: molecular association, regulation | process: cytoskeletal reorganization | protein binding: RHOA (disrupted); CDH1 (induced) | note: resposible for the dendritic phenotype in fibroblasts; decreases the amount of active RhoA | PMID 17194753
- Y217 phosphorylation: PDGYGRHyEDGYPGG | function: molecular association, regulation | protein binding: CDH1 (induced); RHOA (induced) | PMID 17194753
- Y228 phosphorylation: YPGGSDNyGSLSRVT | function: molecular association, regulation | process: carcinogenesis, induced; cell growth, induced | protein binding: CDH1 (induced); RHOA (induced) | PMID 17194753; 26067913
- S252 phosphorylation: MEGYRAPsRQDVYGP | function: molecular association, regulation | process: cell adhesion, inhibited | note: decreased homophilic binding affinity of E-cadherin | PMID 26175155
- Y257 phosphorylation: APSRQDVyGPQPQVR | process: cell cycle regulation; cell motility, altered | PMID 18515860
- S268 phosphorylation: PQVRVGGsSVDLHRF | function: molecular association, regulation | process: cell adhesion, inhibited | note: 310A and 268A mutants showed clumping, overall phosphorylation regulates activity; decreased homophilic binding affinity of E-cadherin | PMID 26175155; 26845024
- Y280 phosphorylation: HRFHPEPyGLEDDQR | process: cell cycle regulation; cell motility, altered | PMID 18515860
- S288 phosphorylation: GLEDDQRsMGYDDLD | function: molecular association, regulation; intracellular localization | process: carcinogenesis, induced; cell adhesion, inhibited | protein binding: Kaiso (induced) | note: decreased homophilic binding affinity of E-cadherin | PMID 21468542; 26175155
- T310 phosphorylation: GTARRTGtPSDPRRR | function: molecular association, regulation | process: cell adhesion, inhibited | note: 310A and 268A mutants showed clumping, overall phosphorylation regulates activity; decreased homophilic binding affinity of E-cadherin | PMID 26175155; 26845024
- S312 phosphorylation: ARRTGTPsDPRRRLR | function: molecular association, regulation | process: cell adhesion, inhibited | note: decreased homophilic binding affinity of E-cadherin | PMID 26175155
- K622 acetylation: AASCFGAkKGKDEWF | process: cytoskeletal reorganization | PMID 16916647
- K623 acetylation: ASCFGAKkGKDEWFS | process: cytoskeletal reorganization | PMID 16916647
- K625 acetylation: CFGAKKGkDEWFSRG | process: cytoskeletal reorganization | PMID 16916647
- T916 phosphorylation: ERGDHNRtLDRSGDL | function: molecular association, regulation | process: cell adhesion, inhibited | note: decreased homophilic binding affinity of E-cadherin | PMID 26175155
